Reaction: acetate (MNXM26) [side 1] + Chitosan (MNXM732462) [side 2] = Chitin (MNXM46301) [side 2] + H2O (WATER) [side 1]
Not balanced or not checked. Transport between compartments.
Compounds:
- acetate (MNXM26; chebi:30089), C2H3O2, charge -1, SMILES CC(=O)[O-]
- Chitosan (MNXM732462; seedM:cpd11741)
- Chitin (MNXM46301; seedM:cpd11683)
- H2O (WATER; mnx:WATER), H2O, charge 0, SMILES [H]O[H]

The same reaction in each source database:
- ModelSEED: H2O [inside] + Chitin [outside] = Acetate [inside] + Chitosan [outside]

Names: Chitin amidohydrolase; chitin deacetylase
EC numbers: 3.5.1.41 (chitin deacetylase)
Source identifiers: ModelSEED rxn06151
MetaNetX MNXR135159
